A lipid-related gene of Macaca mulatta (LIPID MAPS Proteome Database).

Name of this entry: PLA2G6, phospholipase A2, group VI (cytosolic, calcium-independent) (Macaca mulatta).